Organism: Thermotogales bacterium TBF 19.5.1
Source: RegPrecise 3
Regulator type: RNA regulatory element
Size: 2 genes in 1 operons
Method: comparative genomics reconstruction; positions are relative to the first gene's start codon

Regulated operons:
Operon rplJ-rplL
  Element: AAGTGAAAGTGAATA... at -150 (score 41.2)
  rplJ (Kole_1840): LSU ribosomal protein L10p (P0)
  rplL (Kole_1839): LSU ribosomal protein L7/L12 (P1/P2)

Regulon: L10_leader regulon
Biological process: Ribosome biogenesis
Regulator family: RF00557
Regulog: L10_leader - Thermotogales
